Flavonoid biosynthesis in Vitis vinifera (Grape)

Class: Secondary metabolite biosynthesis

Member: Anthocyanidin reductase ((2S)-flavan-3-ol-forming), gene ANR, UniProt Q7PCC4, EC 1.3.1.112
  a (2S,3R)-flavan-3-ol + 2 NADP(+) = an anthocyanidin with a 3-hydroxy group + 2 NADPH + 2 H(+) [RHEA:51416]
  a (2S,3S)-flavan-3-ol + 2 NADP(+) = an anthocyanidin with a 3-hydroxy group + 2 NADPH + 2 H(+) [RHEA:51420]
  Function: Produces the terminal flavan-3-ol monomers required for the formation of proanthocyanidins or condensed tannins in leaves and flowers, as well as in the skin and seeds of developing berries (By similarity). Behaves as a reductase and as a C-3 epimerase (By similarity). Catalyzes the double reduction of anthocyanidins, producing a mixture of (2S,3S)- and (2S,3R)-flavan-3-ols (By similarity). The enzyme catalyzes sequential hydride transfers to C-2 and C-4, respectively and epimerization at C-3 is achieved by tautomerization that occurs between the two hydride transfers (By similarity). Converts cyanidin, pelargonidin and delphinidin into catechin and epicatechin, afzelechin and epiafzelechin, and gallocatechin and epigallocatechin respectively (PubMed:16806954).
  Evidence for the pathway: curator inference
Member: Anthocyanidin reductase ((2S)-flavan-3-ol-forming), gene ANR, UniProt Q5FB34, EC 1.3.1.112
  a (2S,3R)-flavan-3-ol + 2 NADP(+) = an anthocyanidin with a 3-hydroxy group + 2 NADPH + 2 H(+) [RHEA:51416] PMID:20030585
  a (2S,3S)-flavan-3-ol + 2 NADP(+) = an anthocyanidin with a 3-hydroxy group + 2 NADPH + 2 H(+) [RHEA:51420] PMID:20030585
  Regulation: Inhibited at NaCl concentrations higher than 200 mM.
  Function: Produces the terminal flavan-3-ol monomers required for the formation of proanthocyanidins or condensed tannins in leaves and flowers, as well as in the skin and seeds of developing berries (PubMed:16169968, Ref.1). Behaves as a reductase and as a C-3 epimerase (PubMed:20030585). Catalyzes the double reduction of anthocyanidins, producing a mixture of (2S,3S)- and (2S,3R)-flavan-3-ols (Ref.1). The enzyme catalyzes sequential hydride transfers to C-2 and C-4, respectively and epimerization at C-3 is achieved by tautomerization that occurs between the two hydride transfers (PubMed:20030585). Converts cyanidin, pelargonidin and delphinidin into catechin and epicatechin, afzelechin and epiafzelechin, and gallocatechin and epigallocatechin respectively (PubMed:19690377).
  Evidence for the pathway: curator inference
Member: Anthocyanidin reductase ((2S)-flavan-3-ol-forming), gene ANR, UniProt D7U6G6, EC 1.3.1.112
  a (2S,3R)-flavan-3-ol + 2 NADP(+) = an anthocyanidin with a 3-hydroxy group + 2 NADPH + 2 H(+) [RHEA:51416]
  a (2S,3S)-flavan-3-ol + 2 NADP(+) = an anthocyanidin with a 3-hydroxy group + 2 NADPH + 2 H(+) [RHEA:51420]
  Evidence for the pathway: curator inference
Member: Chalcone--flavanone isomerase 1, gene CHI1, UniProt P51117, EC 5.5.1.6
  a chalcone = a flavanone.
  Function: Catalyzes the intramolecular cyclization of bicyclic chalcones into tricyclic (S)-flavanones. Responsible for the isomerization of 4,2',4',6'-tetrahydroxychalcone (also termed chalcone) into naringenin (By similarity).
Member: Chalcone--flavanone isomerase 2, gene CHI2, UniProt A5ANT9, EC 5.5.1.6
  a chalcone = a flavanone.
  Function: Catalyzes the intramolecular cyclization of bicyclic chalcones into tricyclic (S)-flavanones. Responsible for the isomerization of 4,2',4',6'-tetrahydroxychalcone (also termed chalcone) into naringenin (By similarity).
Member: Chalcone synthase, gene CHS, UniProt P51090, EC 2.3.1.74
  (E)-4-coumaroyl-CoA + 3 malonyl-CoA + 3 H(+) = 2',4,4',6'-tetrahydroxychalcone + 3 CO2 + 4 CoA [RHEA:11128]
  Function: The primary product of this enzyme is 4,2',4',6'-tetrahydroxychalcone (also termed naringenin-chalcone or chalcone) which can under specific conditions spontaneously isomerize into naringenin.
Member: Naringenin,2-oxoglutarate 3-dioxygenase, gene F3H, UniProt P41090, EC 1.14.11.9
  a (2S)-flavan-4-one + 2-oxoglutarate + O2 = a (2R,3R)-dihydroflavonol + succinate + CO2 [RHEA:18621]
  Cofactors: Fe(2+), L-ascorbate
  Function: Catalyzes the 3-beta-hydroxylation of 2S-flavanones to 2R,3R-dihydroflavonols which are intermediates in the biosynthesis of flavonols, anthocyanidins, catechins and proanthocyanidins in plants.
